IMP biosynthesis via de novo pathway in Schwanniomyces occidentalis (Yeast) (Debaryomyces occidentalis)

Class: Purine metabolism

Sub-pathway: 5-amino-1-(5-phospho-D-ribosyl)imidazole-4-carboxylate from 5-amino-1-(5-phospho-D-ribosyl)imidazole (carboxylase route)
Step 1 of 1: Phosphoribosylaminoimidazole carboxylase, gene ADE2, UniProt P50504, EC 4.1.1.21
  5-amino-1-(5-phospho-D-ribosyl)imidazole-4-carboxylate + H(+) = 5-amino-1-(5-phospho-beta-D-ribosyl)imidazole + CO2 [RHEA:10792]
